2-(4-chlorophenoxy)-N-(4-(2-(4-chlorophenoxy)acetamido)cyclohexyl)acetamide
Mus musculus, Comparative Toxicogenomics Database, MeSH C000599093

2-(4-chlorophenoxy)-N-(4-(2-(4-chlorophenoxy)acetamido)cyclohexyl)acetamide results in decreased activity of protein:
- Eif2ak3 (PMID 27638049)

2-(4-chlorophenoxy)-N-(4-(2-(4-chlorophenoxy)acetamido)cyclohexyl)acetamide results in increased phosphorylation of protein:
- Rps6kb1 (PMID 29449374)

Interactions in context:
- 2-(4-chlorophenoxy)-N-(4-(2-(4-chlorophenoxy)acetamido)cyclohexyl)acetamide inhibits the reaction [arsenite results in increased activity of CASP3 protein] (PMID 35964836)
- 2-(4-chlorophenoxy)-N-(4-(2-(4-chlorophenoxy)acetamido)cyclohexyl)acetamide inhibits the reaction [Arsenic Trioxide results in increased expression of DDIT3 protein] (PMID 27638049)
- 2-(4-chlorophenoxy)-N-(4-(2-(4-chlorophenoxy)acetamido)cyclohexyl)acetamide inhibits the reaction [Arsenic Trioxide results in increased expression of EIF2AK3 protein modified form] (PMID 27638049)
- 2-(4-chlorophenoxy)-N-(4-(2-(4-chlorophenoxy)acetamido)cyclohexyl)acetamide inhibits the reaction [arsenite results in increased expression of ERO1A protein] (PMID 35964836)
- 2-(4-chlorophenoxy)-N-(4-(2-(4-chlorophenoxy)acetamido)cyclohexyl)acetamide inhibits the reaction [Thapsigargin results in increased expression of ERO1A protein] (PMID 35964836)

Effects on cell and tissue processes:
- 2-(4-chlorophenoxy)-N-(4-(2-(4-chlorophenoxy)acetamido)cyclohexyl)acetamide inhibits the reaction [arsenite results in increased apoptotic nuclear changes], in Myoblasts, Cell Nucleus (PMID 35964836)
- 2-(4-chlorophenoxy)-N-(4-(2-(4-chlorophenoxy)acetamido)cyclohexyl)acetamide results in increased behavioral fear response (PMID 23741617)
- 2-(4-chlorophenoxy)-N-(4-(2-(4-chlorophenoxy)acetamido)cyclohexyl)acetamide inhibits the reaction [[arsenite affects cellular calcium ion homeostasis] which results in increased abundance of Calcium], in Myoblasts, Cytosol (PMID 35964836)
- 2-(4-chlorophenoxy)-N-(4-(2-(4-chlorophenoxy)acetamido)cyclohexyl)acetamide inhibits the reaction [[arsenite affects cellular calcium ion homeostasis] which results in increased abundance of Calcium], in Myoblasts, Mitochondria (PMID 35964836)
- 2-(4-chlorophenoxy)-N-(4-(2-(4-chlorophenoxy)acetamido)cyclohexyl)acetamide inhibits the reaction [[arsenite affects cellular calcium ion homeostasis] which results in increased abundance of Calcium], in Myoblasts, Cell Line (PMID 37659621)
- 2-(4-chlorophenoxy)-N-(4-(2-(4-chlorophenoxy)acetamido)cyclohexyl)acetamide inhibits the reaction [arsenite results in decreased cellular metabolic process], in Myoblasts, Cell Line (PMID 35964836)
- 2-(4-chlorophenoxy)-N-(4-(2-(4-chlorophenoxy)acetamido)cyclohexyl)acetamide inhibits the reaction [arsenite results in increased DNA catabolic process, endonucleolytic], in Myoblasts, Cell Line, Cell Nucleus (PMID 35964836)
- 2-(4-chlorophenoxy)-N-(4-(2-(4-chlorophenoxy)acetamido)cyclohexyl)acetamide results in increased long-term memory (PMID 23741617)
- 2-(4-chlorophenoxy)-N-(4-(2-(4-chlorophenoxy)acetamido)cyclohexyl)acetamide inhibits the reaction [[Tunicamycin results in decreased polysome] which results in decreased translation], in Embryo, Mammalian, Fibroblasts (PMID 23741617)
- 2-(4-chlorophenoxy)-N-(4-(2-(4-chlorophenoxy)acetamido)cyclohexyl)acetamide inhibits the reaction [Arsenic Trioxide results in increased positive regulation of cytosolic calcium ion concentration], in Embryo, Mammalian, Fibroblasts, Cells, Cultured (PMID 27638049)
- 2-(4-chlorophenoxy)-N-(4-(2-(4-chlorophenoxy)acetamido)cyclohexyl)acetamide inhibits the reaction [Arsenic Trioxide results in decreased positive regulation of mitochondrial membrane potential], in Embryo, Mammalian, Fibroblasts, Cells, Cultured (PMID 27638049)
- 2-(4-chlorophenoxy)-N-(4-(2-(4-chlorophenoxy)acetamido)cyclohexyl)acetamide inhibits the reaction [Arsenic Trioxide results in increased positive regulation of PERK-mediated unfolded protein response], in Embryo, Mammalian, Fibroblasts, Cells, Cultured (PMID 27638049)
- [2-(4-chlorophenoxy)-N-(4-(2-(4-chlorophenoxy)acetamido)cyclohexyl)acetamide results in decreased activity of EIF2AK3 protein] which results in decreased positive regulation of PERK-mediated unfolded protein response, in Embryo, Mammalian, Fibroblasts, Cells, Cultured (PMID 27638049)
- 2-(4-chlorophenoxy)-N-(4-(2-(4-chlorophenoxy)acetamido)cyclohexyl)acetamide inhibits the reaction [[arsenite affects reactive oxygen species metabolic process] which results in increased abundance of Reactive Oxygen Species], in Myoblasts, Mitochondria (PMID 35964836)
- 2-(4-chlorophenoxy)-N-(4-(2-(4-chlorophenoxy)acetamido)cyclohexyl)acetamide inhibits the reaction [[arsenite affects reactive oxygen species metabolic process] which results in increased abundance of Reactive Oxygen Species], in Myoblasts, Cell Line (PMID 37659621)
- 2-(4-chlorophenoxy)-N-(4-(2-(4-chlorophenoxy)acetamido)cyclohexyl)acetamide inhibits the reaction [arsenite affects regulation of mitochondrial membrane potential], in Myoblasts, Cell Line, Mitochondria (PMID 35964836)
- 2-(4-chlorophenoxy)-N-(4-(2-(4-chlorophenoxy)acetamido)cyclohexyl)acetamide inhibits the reaction [arsenite results in increased release of cytochrome c from mitochondria], in Myoblasts, Mitochondria (PMID 35964836)
